zirconium oxide
Homo sapiens, Comparative Toxicogenomics Database, MeSH C028541

Zirconium oxide results in increased expression of mRNA:
- ACTB, CCND1, ITGB1 (PMID 17197017)
- ALPL, IBSP, SP7 (PMID 19464052)

Zirconium oxide results in decreased expression of mRNA:
- MMP9 (PMID 14661256)

Zirconium oxide results in increased secretion of protein:
- TIMP1 (PMID 14661256)

Zirconium oxide affects the secretion of protein:
- TNF (PMID 10413987)
